source.interaction (SBML model, repository sybila/biodivine-boolean-models) (part 1 of 2)

Compartments: default (size 1); TH1 : extracellular space (size 1); TH1 : cytoplasmic membrane up (size 1); TH1 : cytoplasm (size 1); TH1 : nucleus (size 1); TH1 : cytoplasmic membrane down (size 1); TH1 : secreted components (size 1); TH1 : phenotypes (size 1)

Species
- IL12Rb1/IL12Rb2: symbol s3261; complex; in TH1 : cytoplasmic membrane up; initial 0
- IL12Rb1/IL12Rb2/IL12: symbol s3264; complex; in TH1 : cytoplasmic membrane up; initial 0
- STAT4 [TH1 : cytoplasm]: symbol s3278; protein; initial 0
- IFNg [TH1 : nucleus]: symbol s3284; gene; initial 0
- IFNg [TH1 : nucleus]: symbol s3285; rna; initial 0
- s3286: degraded; in TH1 : nucleus; initial 0
- IFNg [TH1 : secreted components]: symbol s3287; protein; initial 0
- IL2 [TH1 : nucleus]: symbol s3288; gene; initial 0
- IL2 [TH1 : nucleus]: symbol s3289; rna; initial 0
- s3290: degraded; in TH1 : nucleus; initial 0
- IL2 [TH1 : secreted components]: symbol s3291; protein; initial 0
- RUNX3 [TH1 : nucleus]: symbol s3306; rna; initial 0
- RUNX3 [TH1 : nucleus]: symbol s3307; gene; initial 0
- s3308: degraded; in TH1 : nucleus; initial 0
- tbx21 [TH1 : cytoplasm]: symbol s3309; protein; initial 0
- tbx21 [TH1 : nucleus]: symbol s3310; gene; initial 0
- tbx21 [TH1 : nucleus]: symbol s3311; rna; initial 0
- s3312: degraded; in TH1 : nucleus; initial 0
- gata3 [TH1 : nucleus]: symbol s3348; gene; initial 0
- gata3 [TH1 : nucleus]: symbol s3349; rna; initial 0
- s3350: degraded; in TH1 : nucleus; initial 0
- maf [TH1 : nucleus]: symbol s3361; gene; initial 0
- maf [TH1 : nucleus]: symbol s3362; rna; initial 0
- s3363: degraded; in TH1 : nucleus; initial 0
- IL9: symbol s3466; protein; in TH1 : extracellular space; initial 0
- IL9R/IL2RG: symbol s3467; complex; in TH1 : cytoplasmic membrane up; initial 0
- IL9R/IL2RG/IL9: symbol s3470; complex; in TH1 : cytoplasmic membrane up; initial 0
- STAT1 [TH1 : cytoplasm]: symbol s3483; protein; initial 0
- IL12 [TH1 : secreted components]: symbol s3489; protein; initial 0
- IL12 [TH1 : nucleus]: symbol s3490; gene; initial 0
- IL12 [TH1 : nucleus]: symbol s3491; rna; initial 0
- s3492: degraded; in TH1 : nucleus; initial 0
- IFNGR1/IFNGR2: symbol s3842; complex; in TH1 : cytoplasmic membrane up; initial 0
- IFNG/IFNGR1/IFNGR2: symbol s3845; complex; in TH1 : cytoplasmic membrane up; initial 0
- CCR5: symbol s3857; protein; in TH1 : cytoplasmic membrane up; initial 0
- GNAI/GNB/GNG: symbol s3861; complex; in TH1 : cytoplasm; initial 0
- GNB/GNG: symbol s3866; complex; in TH1 : cytoplasm; initial 0
- Src [TH1 : cytoplasm]: symbol s3871; protein; initial 0
- Src [TH1 : cytoplasm]: symbol s3872; protein; initial 0
- SHC1 [TH1 : cytoplasm]: symbol s3877; protein; initial 0
- SHC1 (phosphorylated) [TH1 : cytoplasm]: symbol s3878; protein; initial 0
- GRB2 [TH1 : cytoplasm]: symbol s3881; protein; initial 0
- GRB2 [TH1 : cytoplasm]: symbol s3882; protein; initial 0
- SOS1 [TH1 : cytoplasm]: symbol s3885; protein; initial 0
- SOS1 [TH1 : cytoplasm]: symbol s3886; protein; initial 0
- KRAS [TH1 : cytoplasm]: symbol s3889; protein; initial 0
- KRAS [TH1 : cytoplasm]: symbol s3890; protein; initial 0
- RAF1 [TH1 : cytoplasm]: symbol s3893; protein; initial 0
- RAF1 [TH1 : cytoplasm]: symbol s3894; protein; initial 0
- MAP2K1 [TH1 : cytoplasm]: symbol s3897; protein; initial 0
- MAP2K1 (phosphorylated) [TH1 : cytoplasm]: symbol s3898; protein; initial 0
- MAPK1 [TH1 : cytoplasm]: symbol s3901; protein; initial 0
- MAPK1 (phosphorylated) [TH1 : cytoplasm]: symbol s3902; protein; initial 0
- PI3K [TH1 : cytoplasm]: symbol s3905; protein; initial 0
- PI3K (phosphorylated) [TH1 : cytoplasm]: symbol s3906; protein; initial 0
- AKT1 [TH1 : cytoplasm]: symbol s3909; protein; initial 0
- AKT1 [TH1 : cytoplasm]: symbol s3910; protein; initial 0
- IKK [TH1 : cytoplasm]: symbol s3911; complex; initial 0
- IKK [TH1 : cytoplasm]: symbol s3915; complex; initial 0
- NFKB1/RELA/NFKBIA: symbol s3920; complex; in TH1 : cytoplasm; initial 0
- NFKBIA (phosphorylated): symbol s3928; protein; in TH1 : cytoplasm; initial 0
- s3929: degraded; in TH1 : cytoplasm; initial 0
- IL18 [TH1 : nucleus]: symbol s3933; rna; initial 0
- IL18 [TH1 : nucleus]: symbol s3934; gene; initial 0
- s3935: degraded; in TH1 : nucleus; initial 0
- CXCL10 [TH1 : nucleus]: symbol s3937; gene; initial 0
- CXCL10 [TH1 : nucleus]: symbol s3938; rna; initial 0
- s3939: degraded; in TH1 : nucleus; initial 0
- CXCL10 [TH1 : secreted components]: symbol s3940; protein; initial 0
- TNFA [TH1 : nucleus]: symbol s3941; gene; initial 0
- TNFA [TH1 : nucleus]: symbol s3942; rna; initial 0
- s3943: degraded; in TH1 : nucleus; initial 0
- TNFA [TH1 : secreted components]: symbol s3944; protein; initial 0
- LTA [TH1 : nucleus]: symbol s3945; gene; initial 0
- LTA [TH1 : nucleus]: symbol s3946; rna; initial 0
- CXCR3: symbol s3950; protein; in TH1 : cytoplasmic membrane up; initial 0
- CXCL10/CXCR3: symbol s3951; complex; in TH1 : cytoplasmic membrane up; initial 0
- IL27: symbol s3954; protein; in TH1 : extracellular space; initial 0
- IL27RA: symbol s3955; protein; in TH1 : cytoplasmic membrane up; initial 0
- IL27/IL27RA: symbol s3956; complex; in TH1 : cytoplasmic membrane up; initial 0
- IL18 [TH1 : secreted components]: symbol s3965; protein; initial 0
- IL18R1/IL18RAP: symbol s3968; complex; in TH1 : cytoplasmic membrane up; initial 0
- IL18/IL18R1/IL18RAP: symbol s3972; complex; in TH1 : cytoplasmic membrane up; initial 0
- MYD88 [TH1 : cytoplasm]: symbol s3978; protein; initial 0
- MYD88 [TH1 : cytoplasm]: symbol s3979; protein; initial 0
- IRAK1/IRAK4 [TH1 : cytoplasm]: symbol s3981; complex; initial 0
- IRAK1/IRAK4 [TH1 : cytoplasm]: symbol s3985; complex; initial 0
- TRAF6 [TH1 : cytoplasm]: symbol s3990; protein; initial 0
- TRAF6 (phosphorylated) [TH1 : cytoplasm]: symbol s3991; protein; initial 0
- TIM3: symbol s3997; protein; in TH1 : cytoplasmic membrane up; initial 0. DEG from SDY998 (DOI)
- CXCL16: symbol s4001; protein; in TH1 : extracellular space; initial 0
- CXCL16/CXCR6: symbol s4002; complex; in TH1 : cytoplasmic membrane up; initial 0
- CXCR6: symbol s4003; protein; in TH1 : cytoplasmic membrane up; initial 0. DEG from SDY998 (DOI)
- CCL5 [TH1 : nucleus]: symbol s4007; gene; initial 0. DEG from SDY998 (DOI)
- CCL5 [TH1 : nucleus]: symbol s4008; rna; initial 0. DEG from SDY998 (DOI)
- s4009: degraded; in TH1 : nucleus; initial 0
- CCL5 [TH1 : secreted components]: symbol s4010; protein; initial 0. DEG from SDY998 (DOI)
- VCAM1 [TH1 : nucleus]: symbol s4011; gene; initial 0. DEG from SDY998 (DOI)
- VCAM1 [TH1 : nucleus]: symbol s4012; rna; initial 0. DEG from SDY998 (DOI)
- s4013: degraded; in TH1 : nucleus; initial 0
- VCAM1 [TH1 : cytoplasmic membrane down]: symbol s4014; protein; initial 0. DEG from SDY998 (DOI)
- CCL3 [TH1 : nucleus]: symbol s4015; gene; initial 0. DEG from SDY998 (DOI)
- CCL3 [TH1 : nucleus]: symbol s4016; rna; initial 0. DEG from SDY998 (DOI)
- s4017: degraded; in TH1 : nucleus; initial 0
- CCL3 [TH1 : secreted components]: symbol s4018; protein; initial 0. DEG from SDY998 (DOI)
- CCL4 [TH1 : nucleus]: symbol s4019; gene; initial 0. DEG from SDY998 (DOI)
- CCL4 [TH1 : nucleus]: symbol s4020; rna; initial 0. DEG from SDY998 (DOI)
- s4021: degraded; in TH1 : nucleus; initial 0
- CCL4 [TH1 : secreted components]: symbol s4022; protein; initial 0
- LAG3 [TH1 : cytoplasmic membrane up]: symbol s4027; protein; initial 0. DEG from SDY998 (DOI)
- LAG3 [TH1 : nucleus]: symbol s4034; gene; initial 0. DEG from SDY998 (DOI)
- LAG3 [TH1 : nucleus]: symbol s4035; rna; initial 0. DEG from SDY998 (DOI)
- s4036: degraded; in TH1 : nucleus; initial 0
- igG: symbol s4037; protein; in TH1 : extracellular space; initial 0
- CD32b: symbol s4038; protein; in TH1 : cytoplasmic membrane up; initial 0. DEG from SDY998 (DOI)
- CD32b/igG: symbol s4039; complex; in TH1 : cytoplasmic membrane up; initial 0
- GNAI [TH1 : cytoplasm]: symbol s4042; protein; initial 0
- SHIP1 [TH1 : cytoplasm]: symbol s4045; protein; initial 0
- SHIP1 [TH1 : cytoplasm]: symbol s4046; protein; initial 0
- CD28: symbol s4047; protein; in TH1 : cytoplasmic membrane up; initial 0
- MIF [TH1 : secreted components]: symbol s4048; protein; initial 0; UniProt P14174 MIF
- CD74: symbol s4049; protein; in TH1 : cytoplasmic membrane up; initial 0. DEG from SDY998 (DOI)
- MIF/CD74: symbol s4050; complex; in TH1 : cytoplasmic membrane up; initial 0
- lyn [TH1 : cytoplasm]: symbol s4055; protein; initial 0
- lyn [TH1 : cytoplasm]: symbol s4056; protein; initial 0
- FGR [TH1 : cytoplasm]: symbol s4059; protein; initial 0. DEG from SDY998 (DOI)
- FGR [TH1 : cytoplasm]: symbol s4060; protein; initial 0. DEG from SDY998 (DOI)
- AGT: symbol s4061; protein; in TH1 : extracellular space; initial 0; UniProt P01019 AGT
- F2R: symbol s4062; protein; in TH1 : cytoplasmic membrane up; initial 0. DEG from SDY998 (DOI)
- AGT/F2R: symbol s4063; complex; in TH1 : cytoplasmic membrane up; initial 0
- GNA12/GNA13 [TH1 : cytoplasm]: symbol s4066; complex; initial 0
- GNA12/GNA13 [TH1 : cytoplasm]: symbol s4072; complex; initial 0
- ARHGEF2 [TH1 : cytoplasm]: symbol s4077; protein; initial 0
- ARHGEF2 [TH1 : cytoplasm]: symbol s4078; protein; initial 0
- RHOA [TH1 : cytoplasm]: symbol s4081; protein; initial 0
- RHOA [TH1 : cytoplasm]: symbol s4082; protein; initial 0
- Rac1 [TH1 : cytoplasm]: symbol s4085; protein; initial 0
- Rac1 [TH1 : cytoplasm]: symbol s4086; protein; initial 0
- EOMES: symbol s4087; protein; in TH1 : nucleus; initial 0. DEG from SDY998 (DOI)
- mtor [TH1 : cytoplasm]: symbol s4090; protein; initial 0
- mtor [TH1 : cytoplasm]: symbol s4091; protein; initial 0
- CCL2: symbol s4097; protein; in TH1 : extracellular space; initial 0; hgnc CCL2; GeneID 6347; refseq NM_002982; hgnc 10618; UniProt P13500 CCL2; Ensembl ENSG00000108691. Symbol: CCL2 Name: C-C motif chemokine ligand 2 Previous Symbols: SCYA2 Synonyms: GDCF-2, HC11, MCAF, MCP-1, MCP1, MGC9434, SMC-CF HGNC_ID: 10618, 10618, 10618 EntrezGene_ID: 6347, 6347, 6347 RefSeq_ID: NM_002982 Pubmed_ID: 1522232, 16464743, 20017457, 26069140, 21339227 This gene is one of several cytokine genes clustered on the q-arm of chromosome 17. Chemokines are a superfamily of secreted proteins involved in immunoregulatory and inflammatory processes. The superfamily is divided into four subfamilies based on the arrangement of N-terminal cysteine residues of the mature peptide. This che
- CCR2: symbol s4098; protein; in TH1 : cytoplasmic membrane up; initial 0
- CCL2/CCR2: symbol s4099; complex; in TH1 : cytoplasmic membrane up; initial 0
- CD84: symbol s4102; protein; in TH1 : cytoplasmic membrane up; initial 0
- CD84/CD84: symbol s4103; complex; in TH1 : cytoplasmic membrane up; initial 0
- SH2D1A [TH1 : cytoplasm]: symbol s4108; protein; initial 0
- SH2D1A [TH1 : cytoplasm]: symbol s4109; protein; initial 0
- PRKCQ [TH1 : cytoplasm]: symbol s4112; protein; initial 0
- PRKCQ [TH1 : cytoplasm]: symbol s4113; protein; initial 0
- GAS6: symbol s4114; protein; in TH1 : extracellular space; initial 0
- mertk: symbol s4115; protein; in TH1 : cytoplasmic membrane up; initial 0
- gas6/mertk: symbol s4116; complex; in TH1 : cytoplasmic membrane up; initial 0
- IL7R/IL2RG: symbol s4121; complex; in TH1 : cytoplasmic membrane up; initial 0
- IL7: symbol s4122; protein; in TH1 : extracellular space; initial 0; Ensembl ENSG00000104432; GeneID 3574; refseq NM_000880; hgnc 6023; hgnc IL7; UniProt P13232 IL7. Symbol: IL7 Name: interleukin 7 Synonyms: IL-7 HGNC_ID: 6023, 6023, 6023 EntrezGene_ID: 3574, 3574, 3574 RefSeq_ID: NM_000880 Pubmed_ID: 22150039, 21647866, 24641111, 23087178, 10403280 The protein encoded by this gene is a cytokine important for B and T cell development. This cytokine and the hepatocyte growth factor (HGF) form a heterodimer that functions as a pre-pro-B cell growth-stimulating factor. This cytokine is found to be a cofactor for V(D)J rearrangement of the T cell receptor beta (TCRB) during early T cell development. This cytokine can be produced locally by intestinal epithelia
- IL7/IL7R/IL2RG: symbol s4126; complex; in TH1 : cytoplasmic membrane up; initial 0
- JAG1/NOTCH1: symbol s4137; complex; in TH1 : cytoplasmic membrane up; initial 0
- NOTCH1: symbol s4139; protein; in TH1 : cytoplasmic membrane up; initial 0
- NICD/EP300/SKIP/CSL/MAML1: symbol s4143; complex; in TH1 : nucleus; initial 0
- EP300: symbol s4144; protein; in TH1 : nucleus; initial 0
- SKIP: symbol s4145; protein; in TH1 : nucleus; initial 0
- CSL: symbol s4146; protein; in TH1 : nucleus; initial 0
- MAML1: symbol s4147; protein; in TH1 : nucleus; initial 0
- PLXNB1: symbol s4153; protein; in TH1 : cytoplasmic membrane up; initial 0
- SEMA4D: symbol s4154; protein; in TH1 : extracellular space; initial 0
- TNFRSF1B: symbol s4158; protein; in TH1 : cytoplasmic membrane up; initial 0
- TNF/TNFRSF1B: symbol s4159; complex; in TH1 : cytoplasmic membrane up; initial 0
- TNF: symbol s4161; protein; in TH1 : extracellular space; initial 0. Reference hsa04668+7124
- TRAF3: symbol s4165; protein; in TH1 : cytoplasm; initial 0
- TRAF1/TRAF2/TRAF3 [TH1 : cytoplasm]: symbol s4166; complex; initial 0
- IL10: symbol s4176; protein; in TH1 : extracellular space; initial 0
- IL10/IL10RA/IL10RB: symbol s4177; complex; in TH1 : cytoplasmic membrane up; initial 0
- IL10RA/IL10RB: symbol s4181; complex; in TH1 : cytoplasmic membrane up; initial 0
- ITGA4/ITGB7: symbol s4201; complex; in TH1 : cytoplasmic membrane up; initial 0
- VCAM1/ITGA4/ITGB7: symbol s4207; complex; in TH1 : cytoplasmic membrane up; initial 0
- PTK2 [TH1 : cytoplasm]: symbol s4210; protein; initial 0
- PTK2 [TH1 : cytoplasm]: symbol s4211; protein; initial 0
- ITGAM/ITGB2: symbol s4212; complex; in TH1 : cytoplasmic membrane up; initial 0
- CD40LG/ITGAM/ITGB2: symbol s4219; complex; in TH1 : cytoplasmic membrane up; initial 0
- col4a3: symbol s4220; protein; in TH1 : extracellular space; initial 0
- COL4A3/ITGA4/ITGB7: symbol s4221; complex; in TH1 : cytoplasmic membrane up; initial 0
- LTA [TH1 : secreted components]: symbol s4248; protein; initial 0
- TNFRSF14: symbol s4249; protein; in TH1 : cytoplasmic membrane up; initial 0
- LTA/TNFRSF14: symbol s4250; complex; in TH1 : cytoplasmic membrane up; initial 0
- SEMA4A [TH1 : secreted components]: symbol s4261; protein; initial 0. GSE109449 : RA fibroblast specific
- SEMA4/PLXNB1: symbol s4262; complex; in TH1 : cytoplasmic membrane up; initial 0
- CD40LG [TH1 : nucleus]: symbol s4263; gene; initial 0
- CD40LG [TH1 : nucleus]: symbol s4264; rna; initial 0
- s4265: degraded; in TH1 : nucleus; initial 0
- CD40LG [TH1 : cytoplasmic membrane down]: symbol s4266; protein; initial 0
- COL4A5 [TH1 : nucleus]: symbol s4268; rna; initial 0
- COL4A5 [TH1 : nucleus]: symbol s4267; gene; initial 0
- CXCL13 [TH1 : nucleus]: symbol s4270; gene; initial 0
- CXCL13 [TH1 : nucleus]: symbol s4271; rna; initial 0
- s4272: degraded; in TH1 : nucleus; initial 0
- CXCL13 [TH1 : secreted components]: symbol s4273; protein; initial 0
- FASLG [TH1 : nucleus]: symbol s4282; gene; initial 0
- FASLG [TH1 : nucleus]: symbol s4283; rna; initial 0
- s4284: degraded; in TH1 : nucleus; initial 0
- ICAM1 [TH1 : nucleus]: symbol s4287; rna; initial 0
- ICAM1 [TH1 : nucleus]: symbol s4286; gene; initial 0
- ICAM1 [TH1 : cytoplasmic membrane down]: symbol s4288; protein; initial 0
- s4289: degraded; in TH1 : nucleus; initial 0
- MIF [TH1 : nucleus]: symbol s4290; gene; initial 0
- MIF [TH1 : nucleus]: symbol s4291; rna; initial 0
- SEMA4A [TH1 : nucleus]: symbol s4296; gene; initial 0
- SEMA4A [TH1 : nucleus]: symbol s4297; rna; initial 0
- TGFB1 [TH1 : nucleus]: symbol s4299; gene; initial 0
- TGFB1 [TH1 : nucleus]: symbol s4300; rna; initial 0
- TGFB1 [TH1 : secreted components]: symbol s4301; protein; initial 0
- TNFSF11 [TH1 : nucleus]: symbol s4302; gene; initial 0
- TNFSF11 [TH1 : nucleus]: symbol s4303; rna; initial 0
- s4304: degraded; in TH1 : nucleus; initial 0
- TNFSF11 [TH1 : secreted components]: symbol s4305; protein; initial 0
- LGALS9: symbol s3996; protein; in TH1 : extracellular space; initial 0. DEG from SDY998 (DOI)
- LGALS9/TIM3: symbol s4345; complex; in TH1 : cytoplasmic membrane up; initial 0
- TBK1 [TH1 : cytoplasm]: symbol s4348; protein; initial 0. GSEA : core enrichment gene
- TBK1 [TH1 : cytoplasm]: symbol s4349; protein; initial 0. GSEA : core enrichment gene
- IRF7 [TH1 : cytoplasm]: symbol s4352; protein; initial 0. GSEA : core enrichment gene
- IRF7 [TH1 : cytoplasm]: symbol s4353; protein; initial 0. GSEA : core enrichment gene
- IRF7 [TH1 : nucleus]: symbol s4354; gene; initial 0. GSEA : core enrichment gene
- IRF7 [TH1 : nucleus]: symbol s4355; rna; initial 0. GSEA : core enrichment gene
- s4356: degraded; in TH1 : nucleus; initial 0
- FASLG/FAS: symbol s4358; complex; in TH1 : cytoplasmic membrane up; initial 0
- FASLG [TH1 : secreted components]: symbol s4359; protein; initial 0
- DAXX [TH1 : cytoplasm]: symbol s4364; protein; initial 0
- DAXX [TH1 : cytoplasm]: symbol s4365; protein; initial 0
- map3k5 [TH1 : cytoplasm]: symbol s4368; protein; initial 0
- map3k5 [TH1 : cytoplasm]: symbol s4369; protein; initial 0
- MAPK8 [TH1 : cytoplasm]: symbol s4372; protein; initial 0. GSEA : core enrichment gene
- MAPK8 [TH1 : cytoplasm]: symbol s4373; protein; initial 0. GSEA : core enrichment gene
- vegfa [TH1 : nucleus]: symbol s4374; gene; initial 0. GSEA : core enrichment gene
- vegfa [TH1 : nucleus]: symbol s4375; rna; initial 0. GSEA : core enrichment gene
- vegfa [TH1 : secreted components]: symbol s4376; protein; initial 0. GSEA : core enrichment gene
- BCL2L11 [TH1 : cytoplasm]: symbol s4380; protein; initial 0. GSEA : core enrichment gene
- BCL2L11 [TH1 : cytoplasm]: symbol s4381; protein; initial 0. GSEA : core enrichment gene
- POU2F1: symbol s4382; protein; in TH1 : nucleus; initial 0. GSEA : core enrichment gene
- icoslg/icos: symbol s4383; complex; in TH1 : cytoplasmic membrane up; initial 0
- icos: symbol s4384; protein; in TH1 : cytoplasmic membrane up; initial 0. GSEA : core enrichment gene
- TCR/CD3: symbol s4388; complex; in TH1 : cytoplasmic membrane up; initial 0. GSEA : core enrichment gene
- ZAP70 [TH1 : cytoplasm]: symbol s4400; protein; initial 0
- ZAP70 [TH1 : cytoplasm]: symbol s4401; protein; initial 0
- LAT [TH1 : cytoplasm]: symbol s4404; protein; initial 0. GSEA : core enrichment gene
- LAT (phosphorylated) [TH1 : cytoplasm]: symbol s4405; protein; initial 0. GSEA : core enrichment gene
- PLCG1 [TH1 : cytoplasm]: symbol s4408; protein; initial 0. GSEA : core enrichment gene
- PLCG1 [TH1 : cytoplasm]: symbol s4409; protein; initial 0. GSEA : core enrichment gene
- VAV1 [TH1 : cytoplasm]: symbol s4412; protein; initial 0. GSEA : core enrichment gene
- VAV1 [TH1 : cytoplasm]: symbol s4413; protein; initial 0. GSEA : core enrichment gene
- NFAT [TH1 : cytoplasm]: symbol s4414; protein; initial 0
- RPS6KA4 [TH1 : cytoplasm]: symbol s4420; protein; initial 0. GSEA : core enrichment gene
- CREB1 [TH1 : nucleus]: symbol s4425; protein; initial 0. GSEA : core enrichment gene
- CREB1 (phosphorylated) [TH1 : nucleus]: symbol s4426; protein; initial 0. GSEA : core enrichment gene
- s4427: degraded; in TH1 : nucleus; initial 0
- CD28/CD86: symbol s4428; complex; in TH1 : cytoplasmic membrane up; initial 0
- TNFSF4: symbol s4435; protein; in TH1 : extracellular space; initial 0
- TNFRSF4: symbol s4436; protein; in TH1 : cytoplasmic membrane up; initial 0
- TNFSF4/TNFRSF4: symbol s4437; complex; in TH1 : cytoplasmic membrane up; initial 0
- CCL4,5/CCR5: symbol s4459; complex; in TH1 : cytoplasmic membrane up; initial 0
- IL12 [TH1 : extracellular space]: symbol s4471; protein; initial 0
- IFNg [TH1 : extracellular space]: symbol s4472; protein; initial 0
- CCL4 [TH1 : extracellular space]: symbol s4473; protein; initial 0
- CXCL10 [TH1 : extracellular space]: symbol s4474; protein; initial 0
- IL18 [TH1 : extracellular space]: symbol s4475; protein; initial 0
- MIF [TH1 : extracellular space]: symbol s4476; protein; initial 0; UniProt P14174 MIF
- LTA [TH1 : extracellular space]: symbol s4477; protein; initial 0
- SEMA4A [TH1 : extracellular space]: symbol s4478; protein; initial 0. GSE109449 : RA fibroblast specific
- CCL5 [TH1 : extracellular space]: symbol s4480; protein; initial 0. DEG from SDY998 (DOI)
- STAT4/STAT4 [TH1 : cytoplasm]: symbol s4481; complex; initial 0
- STAT1/STAT1 [TH1 : cytoplasm]: symbol s4483; complex; initial 0
- NFKB1/RELA [TH1 : cytoplasm]: symbol s4485; complex; initial 0
- STAT4 [TH1 : cytoplasm]: symbol s4488; protein; initial 0
- tbx21 (phosphorylated) [TH1 : cytoplasm]: symbol s4489; protein; initial 0
- RUNX3 [TH1 : cytoplasm]: symbol s4490; protein; initial 0
- STAT1 [TH1 : cytoplasm]: symbol s4491; protein; initial 0
- GNAI [TH1 : cytoplasm]: symbol s4492; protein; initial 0
- NIK [TH1 : cytoplasm]: symbol s4493; protein; initial 0. PMC3007786
- NIK [TH1 : cytoplasm]: symbol s4494; protein; initial 0. PMC3007786
- NICD [TH1 : cytoplasm]: symbol s4495; protein; initial 0
- NFAT [TH1 : cytoplasm]: symbol s4496; protein; initial 0
- RPS6KA4 [TH1 : cytoplasm]: symbol s4497; protein; initial 0. GSEA : core enrichment gene
- tbx21 (phosphorylated) [TH1 : nucleus]: symbol s4498; protein; initial 0
- RUNX3 [TH1 : nucleus]: symbol s4499; protein; initial 0
- NICD [TH1 : nucleus]: symbol s4500; protein; initial 0
- NFAT [TH1 : nucleus]: symbol s4501; protein; initial 0
- RPS6KA4 [TH1 : nucleus]: symbol s4502; protein; initial 0. GSEA : core enrichment gene
- STAT4/STAT4 [TH1 : nucleus]: symbol s4503; complex; initial 0
- STAT1/STAT1 [TH1 : nucleus]: symbol s4505; complex; initial 0
- NFKB1/RELA [TH1 : nucleus]: symbol s4507; complex; initial 0
- JAK2/TYK2 [TH1 : cytoplasm]: symbol s4510; complex; initial 0
- JAK2/TYK2 [TH1 : cytoplasm]: symbol s4513; complex; initial 0
- JAK1/JAK2 [TH1 : cytoplasm]: symbol s4516; complex; initial 0
- JAK1/JAK2 [TH1 : cytoplasm]: symbol s4519; complex; initial 0
- JAK1/JAK3 [TH1 : cytoplasm]: symbol s4522; complex; initial 0
- JAK1/JAK3 [TH1 : cytoplasm]: symbol s4525; complex; initial 0
- JAK1/TYK2 [TH1 : cytoplasm]: symbol s4528; complex; initial 0
- JAK1/TYK2 [TH1 : cytoplasm]: symbol s4534; complex; initial 0
- JAK1/JAK2/TYK2 [TH1 : cytoplasm]: symbol s4540; complex; initial 0
- JAK1/JAK2/TYK2 [TH1 : cytoplasm]: symbol s4548; complex; initial 0
- TRAF2/TRAF5 [TH1 : cytoplasm]: symbol s4552; complex; initial 0
- TRAF2/TRAF5 [TH1 : cytoplasm]: symbol s4553; complex; initial 0
- TRAF2/TRAF5/TRAF6 [TH1 : cytoplasm]: symbol s4440; complex; initial 0
- TRAF2/TRAF5/TRAF6 [TH1 : cytoplasm]: symbol s4560; complex; initial 0
- TRAF1/TRAF2/TRAF3 [TH1 : cytoplasm]: symbol s4572; complex; initial 0
- COL4A5 [TH1 : secreted components]: symbol s4269; protein; initial 0
- proliferation/survival_TH1: symbol s3919; phenotype; in TH1 : phenotypes; initial 0
- apoptosis_TH1: symbol s3292; phenotype; in TH1 : phenotypes; initial 0. cell_type_CD4+_T_cell
- FASLG [TH1 : extracellular space]: symbol s4580; protein; initial 0
- FAS: symbol s4581; protein; in TH1 : cytoplasmic membrane up; initial 0. GSEA : core enrichment gene
- angiogenesis_signal: symbol s4377; phenotype; in TH1 : phenotypes; initial 0
- inflammation_signal: symbol s3364; phenotype; in TH1 : phenotypes; initial 0
- proliferation/survival_signal: symbol s4579; phenotype; in TH1 : phenotypes; initial 0
- apoptosis_signal: symbol s4578; phenotype; in TH1 : phenotypes; initial 0
- Cell_chemotaxis/migration_TH1: symbol s3293; phenotype; in TH1 : phenotypes; initial 0. cell_type_CD4+_T_cell
- Cell_chemotaxis/migration_signal: symbol s4576; phenotype; in TH1 : phenotypes; initial 0
- PDCD1: symbol s4582; protein; in TH1 : cytoplasmic membrane up; initial 0. DEG gene in TH1
- HLA-DP/DQ/DR/TCR/CD3: symbol s4584; complex; in TH1 : cytoplasmic membrane up; initial 0
- HLA-DP/DQ/DR/LAG3: symbol s4587; complex; in TH1 : cytoplasmic membrane up; initial 0